Type: synthetic organic

Targets:
1. fibroblast growth factor receptor 1 [FGFR1] (inhibitor, inhibition; pKi 6.3; human; PMID 12091352)
2. kinase insert domain receptor [KDR] (inhibitor, inhibition; pKi 8.2; human; PMID 12091352)
3. platelet derived growth factor receptor alpha [PDGFRA] (inhibitor, inhibition; pKi 8.3; human; PMID 12091352)

Ligand: toceranib